FBXL10-promoted DLBCL cell proliferation
FBXL10 contributes to the development of diffuse large B-cell lymphoma by epigenetically enhancing ERK1/2 signaling pathway. Xiujuan Zhao, et al. Cell Death Dis. 2018 Feb;9(2):46. PMC5833345, F7

The phosphatase DUSP6 specifically dephosphorylates ERK1/2. FBXL10 represses the BCL6 target gene DUSP6 by recruiting PcG proteins and deposition of repressive histone modifications such as H2AK119ub1 and H3K27me3. The transcriptional repression of DUSP6 hence results in increased phospho-ERK1/2 levels, which are critical for cell proliferation in DLBCL cells

Automatic matches of the figure's words to Homo sapiens gene names (unchecked): PRC1, PCGF1, BCOR, BCL6, DUSP6
Automatic matches of the figure's words to Mus musculus gene names (unchecked): Prc1, Pcgf1, Eed, Suz12, Ezh2, Bcor, Bcl6, Dusp6
